Organism: Homo sapiens

Regulation collected from pathway and interaction resources:
AR (Androgen receptor) regulates transcription of [this gene product] [HTRIdb; PMID 20610535]
FOXP3 (Forkhead box protein P3) regulates transcription of [this gene product] [HTRIdb; PMID 20554955]

Intercellular roles and location: intracellular, transmembrane

Target: TMEM184B
Identifier: Q9Y519
Protein name: Transmembrane protein 184B